CTP biosynthesis via de novo pathway in Shewanella pealeana (strain ATCC 700345 / ANG-SQ1)

Class: Pyrimidine metabolism

Sub-pathway: CTP from UDP
Step 2 of 2: CTP synthase, gene pyrG (Spea_1184), UniProt A8H1S4, EC 6.3.4.2
  UTP + L-glutamine + ATP + H2O = CTP + L-glutamate + ADP + phosphate + 2 H(+) [RHEA:26426]
  L-glutamine + H2O = L-glutamate + NH4(+) [RHEA:15889]
  UTP + NH4(+) + ATP = CTP + ADP + phosphate + 2 H(+) [RHEA:16597]
  Regulation: Allosterically activated by GTP, when glutamine is the substrate; GTP has no effect on the reaction when ammonia is the substrate. The allosteric effector GTP functions by stabilizing the protein conformation that binds the tetrahedral intermediate(s) formed during glutamine hydrolysis. Inhibited by the product CTP, via allosteric rather than competitive inhibition.
  Evidence for the pathway: by sequence model
